A KEGG ortholog group

The ortholog described above: integral membrane protein 2C
KEGG ortholog K18265
Symbol: ITM2C, BRI3

[Genes in model organisms]
  Homo sapiens (human): ITM2C
  Rattus norvegicus (rat): Itm2c
